Relations of Homo sapiens XAGE3 in Comparative Toxicogenomics Database, through Pathway Commons
Gene-to-gene relations here were derived automatically, often by joining two papers through a shared chemical. They need not mean that one gene acts on the other.

XAGE3 is affected by CGP 52608 [PMID 28238834]; benzo[a]pyrene [PMID 27901495]; clothianidin [PMID 31626844]; cyclosporin A [PMID 27989131]; paracetamol [PMID 26690555]; pentanal [PMID 26079696].
XAGE3 is in a complex with RORA.